Gluconeogenesis in Escherichia coli O139:H28 (strain E24377A / ETEC)

Class: Carbohydrate biosynthesis

Member: Fructose-1,6-bisphosphatase class 1, gene fbp (EcE24377A_4801), UniProt A7ZVB0, EC 3.1.3.11
  beta-D-fructose 1,6-bisphosphate + H2O = beta-D-fructose 6-phosphate + phosphate [RHEA:11064]
  Cofactors: Mg(2+)
  Location: Cytoplasm
  Evidence for the pathway: by sequence model
Member: Phosphoenolpyruvate carboxykinase (ATP), gene pckA (EcE24377A_3877), UniProt A7ZST1, EC 4.1.1.49
  oxaloacetate + ATP = phosphoenolpyruvate + ADP + CO2 [RHEA:18617]
  Cofactors: Mn(2+)
  Location: Cytoplasm
  Evidence for the pathway: by sequence model
Member: Glucose-6-phosphate isomerase, gene pgi (EcE24377A_4573), UniProt A7ZUP3, EC 5.3.1.9
  alpha-D-glucose 6-phosphate = beta-D-fructose 6-phosphate [RHEA:11816]
  Location: Cytoplasm
  Function: Catalyzes the reversible isomerization of glucose-6-phosphate to fructose-6-phosphate.
  Evidence for the pathway: by sequence model
Member: Triosephosphate isomerase, gene tpiA (EcE24377A_4453), UniProt A7ZUD3, EC 5.3.1.1
  D-glyceraldehyde 3-phosphate = dihydroxyacetone phosphate [RHEA:18585]
  Location: Cytoplasm
  Evidence for the pathway: by sequence model
